BI2 (SGD:S000007271)
GO-CAM causal activity model. Organism: Saccharomyces cerevisiae S288C.

Annotated activities:
- BI2 acts in RNA splicing [PMID 8670880]
- BI2 has nuclease activity [PMID 8670880]
Other statements:
- BI2 (located in mitochondrion) [PMID 9872396]